# Pdgfrb (platelet derived growth factor receptor, beta polypeptide)

Organism: Mus musculus
Source: PhosphoSitePlus regulatory sites

Modified sites with a known effect (4):
- Y578 phosphorylation: VSSDGHEyIYVDPVQ | function: molecular association, regulation | protein binding: PLCG1 (induced) | PMID 11281646
- Y580 phosphorylation: SDGHEYIyVDPVQLP | function: molecular association, regulation | protein binding: PLCG1 (induced) | PMID 11281646
- Y1008 phosphorylation: LDTSSVLyTAVQPNE | function: molecular association, regulation; enzymatic activity, induced; phosphorylation | process: cell growth, inhibited; cell differentiation, induced; signaling pathway regulation | protein binding: SHP-2 (induced) | note: MEK/ERK1/1 pathway | PMID 11940581; 17018529; 31914388
- Y1020 phosphorylation: PNESDNDyIIPLPDP | function: phosphorylation | note: tyrosine phosphorylation of Gab1 | PMID 11940581

Protein type: EC 2.7.10.1; KINASE; Kinase, protein; Membrane protein, integral; Oncoprotein; Protein kinase, TK; Protein kinase, tyrosine (receptor)
UniProt: P05622
